S-adenosyl-L-methionine biosynthesis in Francisella tularensis subsp. holarctica (strain OSU18)

Class: Amino-acid biosynthesis

Sub-pathway: S-adenosyl-L-methionine from L-methionine
Step 1 of 1: S-adenosylmethionine synthase, gene metK (FTH_1678), UniProt Q0BKD0, EC 2.5.1.6
  L-methionine + ATP + H2O = S-adenosyl-L-methionine + phosphate + diphosphate [RHEA:21080]
  Cofactors: Mg(2+), K(+)
  Location: Cytoplasm
  Evidence for the pathway: by sequence model
